MNXR177538: crotonyl-[acp] reductase

Reaction: NADH + O-(S-2E-butenoylpantetheine-4'-phosphoryl)-L-serine residue = Butyryl-ACP + NAD(+)
Not balanced or not checked.
Compounds:
- NADH (MNXM10; chebi:57945), C21H27N7O14P2, charge -2, SMILES NC(=O)C1=CN([C@@H]2O[C@H](COP(=O)([O-])OP(=O)([O-])OC[C@H]3O[C@@H](N4C=NC5=C4N=CN=C5N)[C@H](O)[C@@H]3O)[C@@H](O)[C@H]2O)C=CC1
- O-(S-2E-butenoylpantetheine-4'-phosphoryl)-L-serine residue (MNXM728707; chebi:78453), C18H29N3O9PS*2, charge -1, SMILES [*]N[C@@H](COP(=O)([O-])OCC(C)(C)[C@@H](O)C(=O)NCCC(=O)NCCSC(=O)/C=C/C)C([*])=O
- Butyryl-ACP (MNXM728734; seedM:cpd11464)
- NAD(+) (MNXM8; chebi:57540), C21H26N7O14P2, charge -1, SMILES NC(=O)C1=CC=C[N+]([C@@H]2O[C@H](COP(=O)([O-])OP(=O)([O-])OC[C@H]3O[C@@H](N4C=NC5=C4N=CN=C5N)[C@H](O)[C@@H]3O)[C@@H](O)[C@H]2O)=C1
EC numbers: 1.3.1.9 (enoyl-[acyl-carrier-protein] reductase (NADH))

The same reaction in each source database:
- ModelSEED rxn25743 (crotonyl-[acp] reductase; RXN-9657.c): NADH + H+ + Crotonyl-ACPs = NAD + Butyryl-ACP
- ModelSEED rxn25744 (crotonyl-[acp] reductase; RXN-9657.d): NADH + H+ + Crotonyl-ACPs = NAD + Butyryl-ACP
